# COQ2
Organism: Homo sapiens
Identifier: Q96H96
Protein name: 4-hydroxybenzoate polyprenyltransferase, mitochondrial

Regulation collected from pathway and interaction resources:
- AR (Androgen receptor) regulates transcription of COQ2 [HTRIdb; PMID 20610535]
- Transcription factors without a cited paper, each regulates transcription of COQ2: E2F1 [PAZAR, RegNetwork, TRED, DoRothEA confidence A]

Intercellular roles and location: intracellular, transmembrane